Pathway figure: Design of disease network based on mRNA expression analysis and effects of cytokines, chemokines and growth factors described in the literature
Paper: Design and validation of a disease network of inflammatory processes in the NSG-UC mouse model. Henrika Jodeleit, et al. J Transl Med. 2017;15:265. PMC5745765, Fig. 10
Possible Homo sapiens genes, matched automatically to the figure's text: IFNG, IL33, TSLP, CD1A, TGFB1, HGF

Caption: Design of disease network based on mRNA expression analysis and effects of cytokines, chemokines and growth factors described in the literature. Activation of remodeling pathway by IL-33
